Organism: Mus musculus

Receptors in cell-cell communication lists:
1. Il12rb1+Il12rb2: listed by CellChatDB v2, LIANA mouse consensus; IL12 signalling; secreted signaling; PMID 26918147

Ligand: Il12a+Il12b